Pathway figure: Regulation of Monoamine Transporters: Role of Transporter Phosphorylation
Paper: Regulation of Monoamine Transporters: Role of Transporter Phosphorylation. Sammanda Ramamoorthy, et al. Pharmacol Ther. ;129(2):220-238. PMC3031138, Figure 1
Candidate Homo sapiens genes, from OCR of the figure and alias matching: TAP1, TAP2, ABCB9

Caption: Based on published reports, MA-transporters are subject to regulation at the levels of transcription, translation and functional delivery. Presynaptic homo- and hetero- receptors can trigger specific signaling cascades and hence MA transporter regulation to maintain normal amine neurotransmission. At the gene level, transporter gene transcription can be regulated by many cellular signals and transcription factors. At the protein level, MA transporters may be organized as a complex in the plasma membrane motifs (lipid rafts versus non-lipid rafts) that can be regulated by several cellular mechanisms, such as phosphorylation, protein-protein interactions, and ubiquitination. Transporter activity can be regulated through trafficking dependent and/or independent mechanisms. Kinase/phosphatase mediated post translational modifications such as phosphorylation regulate transporter catalytic functions (amine influx/efflux), surface residency or both. At the plasma membrane level, lipid raft microdomains, in which MA transporters along with other signalosomes are located, may serve as morphological “conveyers” of signal transduction in the milieu of various incoming signals. Phosphorylated transporters may be subjected to trafficking dependent or independent regulatory mechanisms. Transporters may enter into a regulated endocytic pathway and, thus, internalized transporters may be subjected to degradation or recycling depending on the signals and cell system. Internalized transporters could be dephosphorylated by associated protein phosphatases allowing the return of nonphosphorylated transporters to the cell surface. MA transporters such as endogenous amines and psychostimulants (substrates or blockers) in concert with other regulatory cascades can modulate the retention time of MA transporters at the plasma membrane via activity dependent-transporter phosphorylation. Thus, disease linked human coding variants can influence activity dependent regulation, thereby, producing an abnormal phenotype. (T: Transporters; TAP: Transporter Associated Proteins; PP2A: Protein Phosphatase 2A; P; phosphorylation; ER: Endoplasmic Reticulum).
